EC 2.1.1.301: cypemycin N-terminal methyltransferase

Reaction catalysed:
- N-terminal L-alanyl-[cypemycin] + 2 S-adenosyl-L-methionine = N-terminal N,N-dimethyl-L-alanyl-[cypemycin] + 2 S-adenosyl-L-homocysteine + 3 H(+)
Comments:
- The enzyme, isolated from Streptomyces sp. OH-4156, can methylate a variety of oligopeptides, cyclic peptides such as nisin and haloduracin, and the epsilon-amino group of lysine.
- Cypemycin is a peptide antibiotic, a member of the linaridins, a class of post-translationally modified ribosomally synthesized peptides.
- Formerly EC 2.1.1.n13.
Class: Transferases (EC 2.-.-.-) > Transferring one-carbon groups (EC 2.1.-.-) > Methyltransferases (EC 2.1.1.-)
Rhea reactions: N-terminal L-alanyl-[cypemycin] + 2 S-adenosyl-L-methionine = N-terminal N,N-dimethyl-L-alanyl-[cypemycin] + 2 S-adenosyl-L-homocysteine + 3 H(+) (RHEA:14393)

Swiss-Prot proteins (1 in 1 organisms):
- Streptomyces sp: cypM (E5KIC0)
